glutathione-peroxide redox reactions

Organism: Arabidopsis thaliana
Source: AraCyc PMN 17

Identifier: PWY-4081
Pathway class: Reductant Biosynthesis
Linked pathways: glutathione disulfide -> assimilatory sulfate reduction II; glutathione -> glutathione biosynthesis
References: PMID 11867229, 14617062, 17096689, 9511228, 11544348, 12606554

Summary:
Supporting evidence for this pathway in Arabidopsis thaliana col: This pathway is on the list of Common Viridiplantae Pathways (CVP) generated for the COMET project, which includes pathways that are thought to be present in all or most Viridiplantae species including algae. All UPP pathways are automatically imported into databases regardless of Pathologic predictions. Summary from MetaCyc: General Background Thiols such as glutathione play several major roles in the cell, including maintainance of the redox balance, fighting reactive oxygen and nitrogen species, and the detoxification of many other toxins and stress-inducing factors (see glutathione-mediated detoxification I). In most organisms the major thiol is the tripeptide glutathione (γ-Glu-Cys-Gly, known as GSH), whose intracellular concentration ranges from 0.5-10 mM (see γ-glutamyl cycle). Most of the glutathione pool is kept in its reduced form. For example, in Escherichia coli, the ratio of reduced to oxidized glutathione is 200:1 [PMID 11544348]. The functionality of GSH largely depends on its being in a reduced form. About This Pathway One of the main roles of glutathione in the cell is the reduction of other molecules, such as peroxides or protein-disulfide groups. In this pathway the process is represnted by EC 1.11.1.12: 2 glutathione + a hydroperoxy-fatty-acyl-[lipid] => glutathione disulfide + a hydroxy-fatty-acyl-[lipid] + H2O and by EC 1.11.1.9: 2 glutathione + hydrogen peroxide => glutathione disulfide + 2 H2O In the process two molecules of GSH are condensed into a single molecule of the oxidized form, glutathione disulfide. In eukaryotes this oxidation reaction is often catalyzed by enzymes belonging to the glutathione peroxidase family. It was believed that glutathione-dependent peroxidases are not present in prokaryotic organisms, but recently some glutathione-dependent peroxidases have been discovered in bacteria [PMID 12606554]. The glutathione disulfide is reduced back to GSH by the action of EC 1.8.1.7 Another redox cycle involving glutathione is described in glutathione-glutaredoxin redox reactions.

Steps:
1. 2 glutathione + hydrogen peroxide => glutathione disulfide + 2 H2O (EC 1.11.1.9; GLUTATHIONE-PEROXIDASE-RXN)
   enzyme: glutathione peroxidase, encoded by AT2G48150, AT2G31570, AT1G63460, AT2G43350, AT3G63080, AT1G21864, GSTF9 (AT2G30860), AT4G31870
   enzyme: glutathione peroxidase, encoded by GPX6 (AT4G11600); located in cytosol, mitochondrion; evidence: PMID 9511228, 14617062. Note: The cDNA encoding phospholipid hydroperoxide glutathione peroxidase (PHGPX) that catalyzes the reduction of hydroperoxides of phospholipids has been identified in Arabidopsis thaliana. The expression pattern of the gene under NaCl and Al/Fe stress was investigated. The 3 and 4.5 times higher expression, respectively was indicative for a response of the gene to oxidative stress [PMID 9511228]. The gene encodes mitochondrial and cytosolic isoforms by alternative initiation and is expressed throughout development in most tissues [PMID 14617062].
   follows step 3
2. 2 glutathione + a hydroperoxy-fatty-acyl-[lipid] => glutathione disulfide + a hydroxy-fatty-acyl-[lipid] + H2O (EC 1.11.1.12; 1.11.1.12-RXN)
   enzyme: phospholipid-hydroperoxide glutathione peroxidase, encoded by AT2G31570, AT4G31870, AT2G25080
   enzyme: phospholipid-hydroperoxide glutathione peroxidase, encoded by GPX6 (AT4G11600); located in cytosol, mitochondrion; evidence: PMID 9511228, 14617062. Note: The cDNA encoding phospholipid hydroperoxide glutathione peroxidase (PHGPX) that catalyzes the reduction of hydroperoxides of phospholipids has been identified in Arabidopsis thaliana. The expression pattern of the gene under NaCl and Al/Fe stress was investigated. The 3 and 4.5 times higher expression, respectively was indicative for a response of the gene to oxidative stress [PMID 9511228]. The gene encodes mitochondrial and cytosolic isoforms by alternative initiation and is expressed throughout development in most tissues [PMID 14617062].
   follows step 3
3. glutathione disulfide + NADPH + H+ => 2 glutathione + NADP+ (EC 1.8.1.7; GLUTATHIONE-REDUCT-NADPH-RXN)
   enzyme: glutathione-disulfide reductase, encoded by AT3G24170
   follows step 1

Genes (15): GPX4, GPX2, GPX8, GPX3, GPX5, AT1G21864, GSTF9, GPX6, GPX7, GPX1, GR1, GSTF10, GR, AT2G47870, AT3G21460
